Relations of Homo sapiens FHIP1B in Comparative Toxicogenomics Database, through Pathway Commons
This database curates links between chemicals and genes. Its gene-to-gene pairs are inferred by rule, often only because both genes are linked to the same chemical, so the cited papers may not show a direct effect.

FHIP1B has its expression controlled by INS [PMID 28628672]; PPARA [PMID 19710929].
FHIP1B is affected by 3-isobutyl-1-methyl-7H-xanthine [PMID 28628672]; N(alpha)-methyl-L-tryptophan [PMID 31054353]; acrylamide [PMID 32763439]; all-trans-retinoic acid [PMID 33167477]; atrazine [PMID 22378314]; benzo[a]pyrene [PMID 27901495]; bisphenol A [PMID 28628672]; caffeine [PMID 35688186]; cyclosporin A [PMID 25562108]; dexamethasone [PMID 28628672]; doxorubicin [PMID 29803840]; hydrogen peroxide [PMID 20044591]; indometacin [PMID 28628672]; ozone [PMID 35430440]; pirinixic acid [PMID 19710929]; trichostatin A [PMID 28542535].